Glyoxylate cycle in Rhizobium etli (strain ATCC 51251 / DSM 11541 / JCM 21823 / NBRC 15573 / CFN 42)

Class: Carbohydrate metabolism

Sub-pathway: (S)-malate from isocitrate
Step 2 of 2: Malate synthase G, gene glcB (RHE_CH00052), UniProt Q2KE51, EC 2.3.3.9
  glyoxylate + acetyl-CoA + H2O = (S)-malate + CoA + H(+) [RHEA:18181]
  Cofactors: Mg(2+)
  Location: Cytoplasm
  Function: Involved in the glycolate utilization. Catalyzes the condensation and subsequent hydrolysis of acetyl-coenzyme A (acetyl-CoA) and glyoxylate to form malate and CoA.
  Evidence for the pathway: by sequence model
